S-adenosyl-L-methionine biosynthesis

Organism: Homo sapiens
Source: HumanCyc (Pathway Commons 12) SAM-PWY

Steps:

Step 1: ATP + L-methionine + H2O → S-adenosyl-L-methionine + phosphate + diphosphate
Reaction: ATP + met + H2O => S-adenosyl-L-methionine + diphosphate + phosphate
Takes place in: cytosol
Catalysed by: MAT 1 (MAT1A) | Methionine adenosyltransferase 2 subunit beta (MAT2B) | MAT 2 (MAT2A) (EC 2.5.1.6)

Members (3): MAT1A, MAT2A, MAT2B